# oxaloacetate tautomerase
KEGG ortholog K29029
Symbol: FAHD2, ycgM, yisK
EC: 5.3.2.2

Pathways
  Pyruvate metabolism (map00620)
  Metabolic pathways (map01100)

Genes in model organisms
  Homo sapiens (human): 124900512, FAHD2B, FAHD2A
  Drosophila melanogaster (fruit fly): CG11251, CG6028
  Escherichia coli K-12 MG1655: ycgM
  Bacillus subtilis subsp. subtilis 168: yisK
  Rattus norvegicus (rat): Fahd2a
  Pseudomonas aeruginosa PAO1: PA0318
